MNXR151291: glycosylceramidase

Reaction: daidzein 7-O-beta-D-glucoside (MNXM1108151) + H2O (WATER) = daidzein (MNXM1227) + D-glucose (MNXM1364061) + H(+) (MNXM1)
Mass and charge balanced.
EC numbers: 3.2.1.62 (glycosylceramidase)

The same reaction in each source database:
- MetaCyc RXN-3591: daidzin + H2O => daidzein + D-glucopyranose
- SABIO-RK 12363: H2O + Daidzin = D-Glucose + Daidzein
- ModelSEED rxn41390: H2O + Daidzin = D-Glucose + H+ + Daidzein
